# LIN2-LIN7-SAP97 complex

Organism: Homo sapiens
Source: CORUM
Cell line: HEK 293 cells, MDCK cells, epithelium
Purification: coimmunoprecipitation
Reference: PMID 11865057

Subunits (3):
- CASK (calcium/calmodulin dependent serine protein kinase): Peripheral plasma membrane protein CASK
- DLG1 (discs large MAGUK scaffold protein 1): Disks large homolog 1
- LIN7A (lin-7 cell polarity scaffold A): Protein lin-7 homolog A

Functions: morphogenesis of an epithelium; protein targeting; intracellular protein transport; axis specification; protein transport; epithelial cell differentiation; anisotropic cell growth
